Proposed schematic describes the mechanism of TRPM7-induced pyroptosis in SE
TRPM7 contributes to pyroptosis and its involvement in status epilepticus. Xin Tong, et al. J Neuroinflammation. 2024;21(NA). PMC11608501, F11

A proposed schematic describes the mechanism of TRPM7-induced pyroptosis in SE. The up-regulated TRPM7 in SE cells increases the influx and accumulation of Zn2+, which induces ROS generation to further induces the activation of JAK2/STAT3 pathway. Then p-STAT3 translocates to the nuclear to promote the transcription and expression of NLRP3 and TRPM7. The activation of NLRP3 inflammasome triggers caspase-1 activation, which cleaves and activates the IL-18 and IL-1β, and GSDMD. GSDMD-N terminal oligomerizes and form pores in plasma membrane where mature IL-1β and IL-18 are released. Inhibiting TRPM7 with NS8593, p-STAT3 inhibitor Stattic and NLRP3 inflammasome inhibitor MCC950 could reserve the hyperexcitability in SE models in vivo and in vitro

Text mining of the figure suggests these Homo sapiens genes: TRPM7, STAT3, JAK2, GSDMD, NLRP3
